EC 1.1.1.237: hydroxyphenylpyruvate reductase

Class: Oxidoreductases (EC 1.-.-.-) > Acting on the CH-OH group of donors (EC 1.1.-.-) > With NAD(+) or NADP(+) as acceptor (EC 1.1.1.-)
Reaction catalysed:
- (2R)-2-hydroxy-3-(4-hydroxyphenyl)propanoate + NADP(+) = 3-(4-hydroxyphenyl)pyruvate + NADPH + H(+)
- (2R)-2-hydroxy-3-(4-hydroxyphenyl)propanoate + NAD(+) = 3-(4-hydroxyphenyl)pyruvate + NADH + H(+)
- (2R)-3-(3,4-dihydroxyphenyl)lactate + NAD(+) = 3-(3,4-dihydroxyphenyl)pyruvate + NADH + H(+)
- (2R)-3-(3,4-dihydroxyphenyl)lactate + NADP(+) = 3-(3,4-dihydroxyphenyl)pyruvate + NADPH + H(+)
Rhea reactions: (2R)-2-hydroxy-3-(4-hydroxyphenyl)propanoate + NADP(+) = 3-(4-hydroxyphenyl)pyruvate + NADPH + H(+) (RHEA:10776); (2R)-2-hydroxy-3-(4-hydroxyphenyl)propanoate + NAD(+) = 3-(4-hydroxyphenyl)pyruvate + NADH + H(+) (RHEA:10780); (2R)-3-(3,4-dihydroxyphenyl)lactate + NAD(+) = 3-(3,4-dihydroxyphenyl)pyruvate + NADH + H(+) (RHEA:57408); (2R)-3-(3,4-dihydroxyphenyl)lactate + NADP(+) = 3-(3,4-dihydroxyphenyl)pyruvate + NADPH + H(+) (RHEA:57704)
Comments:
- The enzyme participates in the biosynthesis of rosmarinic acid.
- It belongs to the family of D-isomer-specific 2-hydroxyacid dehydrogenases, and prefers NADPH to NADH.

Swiss-Prot proteins (3 in 3 organisms):
- Coleus scutellarioides (Coleus) (Plectranthus scutellarioides): HPPR (Q65CJ7)
- Escherichia coli (strain K12): hcxB (P30178)
- Escherichia coli O157:H7: hcxB (P58409)
